Curated chemical-gene interactions, Comparative Toxicogenomics Database
Organism: organism not stated

Interactions in context:
- the compound binds to and results in increased activity of [CHRNA4 protein binds to CHRNB2 protein] (PMID 17115136)

Compound: 5-(2-azetidinylmethoxy)-2-chloropyridine (MeSH C109763)
